Taurocyamine (cpd01345) in ModelSEED biochemistry

formula C3H9N3O3S, charge 0, mass 167.0; SMILES NC(=[NH2+])NCCS(=O)(=O)[O-]; InChIKey JKLRIMRKZBSSED-UHFFFAOYSA-N

Synonyms: 2-{[amino(iminio)methyl]amino}ethanesulfonate

KEGG C01959; MetaCyc TAUROCYAMINE; ChEBI 58064

Formed in:
- L-Arginine + Taurine <=> Ornithine + Taurocyamine (rxn14301, EC 2.1.4.1)
Consumed in:
- Taurocyamine => Taurine (rxn01235)
- ATP + Taurocyamine <=> ADP + H+ + N-Phosphotaurocyamine (rxn02685, EC 2.7.3.4)